CPD-8541 (cpd25342) in ModelSEED biochemistry

formula C12H20N3O7R2, charge 1; SMILES *[NH2+][C@@H](CC(=O)N[C@@H]1O[C@H](CO)[C@@H](O)[C@H](O)[C@H]1NC(C)=O)C(*)=O

Synonyms: N(4)-(N-acetyl-beta-D-glucosyl)-L-asparagine residue; a 4-N-(N-acetyl-beta-D-glucosaminyl)-protein; a [protein]-N4-(N-acetyl-beta-D-glucosaminyl)-L-asparagine

MetaCyc CPD-8541; ChEBI 132248

Formed in:
- UDP-N-acetylglucosamine + Protein-L-Asparagine <=> UDP + H+ + CPD-8541 (rxn17618, EC 2.4.1.94)
- H2O + a high-mannose N-linked glycoprotein <=> CPD-8541 + (mannosyl)n-(1->4)-N-acetyl-D-glucosamine (rxn60211)
Consumed in:
- H2O + CPD-8541 <=> H+ + N-Acetyl-beta-D-glucosaminylamine + Protein-L-Aspartates (rxn18162, EC 3.5.1.52)